(11R)-Dihydroartemisinic aldehyde
KEGG compound C20325

## Properties
Formula: C15H24O
Exact mass: 220.1827
Mol weight: 220.35

## Reactions
(11R)-Dihydroartemisinic aldehyde + NADP+ <=> Artemisinic aldehyde + NADPH + H+ (R10075, EC 1.3.1.92)

## Classification
Lipids > PR  Prenol lipids > PR01 Isoprenoids > PR0103 C15 isoprenoids (sesquiterpenes) > PR010319 Eudesmane sesquiterpenoids

## Cross-references
PubChem: 163312063
